One subsystem of iECSE_1348, a genome-scale metabolic model of Escherichia coli SE11: 13 reactions and 16 genes.

1. 4-(2-Aminoethyl)-1,2-benzenediol:oxygen oxidoreductase(deaminating)(flavin-containing), EC 1.4.3.4, 1.4.9.2, 1.4.3.21, 1.4.99.4
   Dopamine + H2O + O2 → 3,4-Dihydroxyphenylacetaldehyde + Hydrogen peroxide + Ammonium  (periplasm)
   Genes: ECSE_1471

2. Allantoinase, EC 3.5.2.5
   Allantoin + H2O → Allantoate + H+  (cytosol)
   Genes: ECSE_0537

3. Cyanate aminohydrolase, EC 4.2.1.104
   Cyanate + 3 H+ + Bicarbonate → 2 CO2 + Ammonium  (cytosol)
   Genes: ECSE_0365

4. NADH:flavorubredoxin oxidoreductase, EC 1.7.1.14
   H+ + NADH + 2 Nitric oxide → H2O + Nitrous oxide + NAD+  (cytosol)
   Genes: ECSE_2958 and ECSE_2959

5. Phenethylamine oxidase, EC 1.4.3.4, 1.4.3.22, 1.4.3.21, 1.4.3.6
   H2O + O2 + Phenethylamine → Hydrogen peroxide + Ammonium + Phenylacetaldehyde  (periplasm)
   Genes: ECSE_1471

6. Nitrate reductase (Ubiquinol-8)
   Nitrate [periplasm] + Ubiquinol-8 [cytosol] → H2O [periplasm] + Nitrite [periplasm] + Ubiquinone-8 [cytosol]
   Genes: (ECSE_2471 and ECSE_2474) and ECSE_2470 and ECSE_2473 and ECSE_2472

7. Nitrite Reductase (Ubiquinole-8, periplasm)
   2 H+ [periplasm] + Nitrite [periplasm] + 3 Ubiquinol-8 [cytosol] → 2 H2O [periplasm] + Ammonium [periplasm] + 3 Ubiquinone-8 [cytosol]
   Genes: ECSE_4365 and ECSE_4366 and ECSE_4367 and ECSE_4368

8. Nitrite Reductase (Menaquinole-8, periplasm)
   2 H+ [periplasm] + 3 Menaquinol 8 [cytosol] + Nitrite [periplasm] → 2 H2O [periplasm] + 3 Menaquinone 8 [cytosol] + Ammonium [periplasm]
   Genes: ECSE_4365 and ECSE_4366 and ECSE_4367 and ECSE_4368

9. Nitrate reductase (Menaquinol-8) (periplasm), EC 1.7.99.4
   Menaquinol 8 [cytosol] + Nitrate [periplasm] → H2O [periplasm] + Menaquinone 8 [cytosol] + Nitrite [periplasm]
   Genes: (ECSE_2471 and ECSE_2474) and ECSE_2470

10. Nitric oxide dioxygenase, EC 1.14.12.17
   NADH + 2 Nitric oxide + 2 O2 → H+ + NAD+ + 2 Nitrate  (cytosol)
   Genes: ECSE_2840

11. Nitric oxide dioxygenase, EC 1.14.12.17
   NADPH + 2 Nitric oxide + 2 O2 → H+ + NADP+ + 2 Nitrate  (cytosol)
   Genes: ECSE_2840

12. Tyramine:oxygen oxidoreductase(deaminating)(flavin-containing) (periplasm), EC 1.4.3.4, 1.4.3.22, 1.4.9.2, 1.4.3.21, 1.4.99.4
   H2O + O2 + Tyramine → 4-Hydroxyphenylacetaldehyde + Hydrogen peroxide + Ammonium  (periplasm)
   Genes: ECSE_1471

13. Ureidoglycolate hydrolase, EC 3.5.3.19, 3.5.1.116
   H2O + 2 H+ + (-)-Ureidoglycolate → CO2 + Glyoxylate + 2 Ammonium  (cytosol)
   Genes: ECSE_0531

Subsystem: Nitrogen Metabolism